Osteoarthritic chondrocyte hypertrophy
Organism: Homo sapiens. WikiPathways WP5373.
Classified as: osteoarthritis; chondrocyte; hypoxia inducible factor pathway; thyroid hormone biosynthetic pathway; mitogen activated protein kinase signaling pathway; fibroblast growth factor signaling pathway; hypertrophic chondrocyte

Hypoxia in osteoarthritis (OA) leads to low oxygen levels in cartilage, activating hypoxia-inducible factors (HIFs). Angiogenesis occurs in response to hypoxia, stimulating the formation of new blood vessels. Vascular endothelial growth factor (VEGF) plays a key role in angiogenesis. Dysregulation of the canonical FGF signalling pathway disrupts chondrocyte proliferation and differentiation. In OA, aberrant FGF signalling contributes to the hypertrophic chondrocyte phenotype. This phenotype is associated with increased cell size, altered gene expression and matrix degradation. Understanding these interactions may provide therapeutic insights for the treatment of OA.
The pathway is based on Figure 5 of the paper by Ellen G. J. Ripmeester et al. (2018).

How the pathway is wired:
- (COL3A1, COL10A1, COL1A1, COL2A1) binds DDR2
- DDR2 leads to [Vascularization] [nucleus] (dashed line)
- [Vascularization] [nucleus] stimulates [Hypertrophy] [nucleus]
- NGF binds NTRK1
- NTRK1 stimulates RAS
- RAS stimulates (MAPK1, MAPK3)
- (MAPK1, MAPK3) inhibits (SOX9, AGC, COL2A1)
- (MAPK1, MAPK3) stimulates (RUNX2, COL10A1, VEGFA, MMP13)
- (RUNX2, COL10A1, VEGFA, MMP13) stimulates [Hypertrophy] [nucleus]
- VEGFA binds KDR
- KDR stimulates PRKCA
- KDR stimulates JAK2
- KDR stimulates PIK3CA
- KDR stimulates (MAPK3, MAPK1)
- KDR stimulates HIF1A [nucleus]
- KDR stimulates RELA:NFKB1:RELB complex
- KDR stimulates JUND:JUNB:FOS:JUN:FOSL2:FOSL1:FOSB complex
- JAK2 stimulates STAT3 {P at Tyr705} (phosphorylation)
- PIK3CA stimulates (AKT1, AKT2, AKT3)
- (AKT1, AKT2, AKT3) inhibits (SOX9, AGC, COL2A1)
- (AKT1, AKT2, AKT3) stimulates (RUNX2, COL10A1, VEGFA, MMP13)
- HIF1A [nucleus] stimulates VEGFA [nucleus]
- VEGFA [nucleus] stimulates [Vascularization] [nucleus]
- RELA:NFKB1:RELB complex stimulates VEGFA [nucleus]
- RELA:NFKB1:RELB complex stimulates CCN2 [nucleus]
- RELA:NFKB1:RELB complex stimulates NGF [nucleus]
- RELA:NFKB1:RELB complex stimulates (IBSP, SPP1)
- CCN2 [nucleus] stimulates ([Endothelial cell proliferation], [Migration], [Tube formation])
- NGF [nucleus] stimulates ([Endothelial cell proliferation], [Migration], [Tube formation])
- (IBSP, SPP1) stimulates ([Endothelial cell proliferation], [Migration], [Tube formation])
- JUND:JUNB:FOS:JUN:FOSL2:FOSL1:FOSB complex stimulates CCN2 [nucleus]
- JUND:JUNB:FOS:JUN:FOSL2:FOSL1:FOSB complex stimulates NGF [nucleus]
- FGF23 binds (FGFR1, FGFR2, FGFR3, FGFR4, LAMTOR1)
- (FGFR1, FGFR2, FGFR3, FGFR4, LAMTOR1) stimulates RAS
- (FGFR1, FGFR2, FGFR3, FGFR4, LAMTOR1) stimulates PIK3CA
- Hypoxia leads to HIF1A (dashed line)
- HIF1A is converted to HIF1A {OH} (promoted by Prolyl 4-hydroxylase (P4HTM))
- HIF1A leads to ARNT:HIF1A complex
- HIF1A {OH} leads to VHL:HIF1A {Ub} complex
- ARNT:HIF1A complex leads to ARNT:HIF1A complex (dashed line)
- ARNT:HIF1A complex stimulates (GANC, COL2A1, ACAN, VEGFA)
- L-thyroxine is converted to Triiodothyronine (catalysed by DIO2)
- Triiodothyronine stimulates EPAS1
- EPAS1 stimulates CEBPB [nucleus]
- CEBPB [nucleus] leads to RUNX2:COL10A1:MMP13:CEBPB complex
- RUNX2:COL10A1:MMP13:CEBPB complex stimulates [Hypertrophy] [nucleus]
- ARNT leads to ARNT:HIF1A complex
- CNMD inhibits EPAS1
- CNMD inhibits [Vascularization] [nucleus]

Members (50): CNMD, DIO2, RUNX2, CEBPB, EPAS1, COL10A1, MMP13, JUND, COL3A1, JUNB, KDR, RELA, FOS, PRKCA, JUN, NFKB1, COL1A1, STAT3, JAK2, FOSL2, HIF1A, IBSP, RELB, DDR2, MAPK3, MAPK1, FOSL1, NGF, CCN2, SPP1, COL2A1, FOSB, VEGFA, FGFR1, FGF23, FGFR2, FGFR3, FGFR4, LAMTOR1, NTRK1, PIK3CA, AKT1, AKT2, AKT3, SOX9, GANC, ACAN, ARNT, P4HTM, VHL

Compounds: L-thyroxine (CHEBI:18332), O₂ (CHEBI:15379), Triiodothyronine (CHEBI:18258)

Linked pathways: Vascularization; Endothelial cell proliferation; Migration; Hypertrophy; Tube formation
Diagram labels: Hypoxia drives accumulation of intracellular HIF1A; Chondrocyte; Prolyl 4-hydroxylase uses molecular oxygen to hydroxylate HIF1A; HIF1A is hydroxylated at Pro402 and Pro564, making it a target for pVHL.; AKT and MAPK proteins interact with transcription factors which regulate gene expression; Nucleus
Notes on components:
- CNMD: chondromodulin
- [Endothelial cell proliferation]: WikiData Identifier: Q14860496
- CEBPB: Transcription factor
- [Hypertrophy]: WikiData Identifier: Q216211
Literature for components:
- DIO2: PMID 23296253, 24695009
- CEBPB: PMID 22095691
- KDR: PMID 20495570
- IBSP: PMID 23973427
- NGF: PMID 23973427
- VEGFA: PMID 27307356
- RUNX2: PMID 20196777
- FGF23: PMID 23206185
- COL10A1: PMID 27041063
- MMP13: PMID 27041063
- SOX9: PMID 20506238
- Prolyl 4-hydroxylase (P4HTM): PMID 22450551
References:
- Borzí RM et al. (2010) Matrix metalloproteinase 13 loss associated with impaired extracellular matrix remodeling disrupts chondrocyte differentiation by concerted effects on multiple regulatory factors. Arthritis Rheum. PMID 20506238
- Raimann A et al. (2013) Fibroblast growth factor 23 and Klotho are present in the growth plate. Connect Tissue Res. PMID 23206185
- Hirata M et al. (2012) C/EBPβ and RUNX2 cooperate to degrade cartilage with MMP-13 as the target and HIF-2α as the inducer in chondrocytes. Hum Mol Genet. PMID 22095691
- Christa Maes et al. (2012) Hypoxia-driven pathways in bone development, regeneration and disease https://doi.org/10.1038/nrrheum.2012.36. PMID 22450551
- Ripmeester EGJ et al. (2018) Recent Insights into the Contribution of the Changing Hypertrophic Chondrocyte Phenotype in the Development and Progression of Osteoarthritis. Front Bioeng Biotechnol. PMID 29616218
- Cummins EP et al. (2005) Hypoxia-responsive transcription factors. Pflugers Arch. PMID 16007431
- Zhou S et al. (2016) Conditional Deletion of Fgfr3 in Chondrocytes leads to Osteoarthritis-like Defects in Temporomandibular Joint of Adult Mice. Sci Rep. PMID 27041063
- Bianchi A et al. (2016) Fibroblast Growth Factor 23 drives MMP13 expression in human osteoarthritic chondrocytes in a Klotho-independent manner. Osteoarthritis Cartilage. PMID 27307356
- Bomer N et al. (2015) Underlying molecular mechanisms of DIO2 susceptibility in symptomatic osteoarthritis. Ann Rheum Dis. PMID 24695009
- Pesesse L et al. (2013) Consequences of chondrocyte hypertrophy on osteoarthritic cartilage: potential effect on angiogenesis. Osteoarthritis Cartilage. PMID 23973427
- Orfanidou T et al. (2009) Involvement of SOX-9 and FGF-23 in RUNX-2 regulation in osteoarthritic chondrocytes. J Cell Mol Med. PMID 20196777
- Nagase H et al. (2013) Deiodinase 2 upregulation demonstrated in osteoarthritis patients cartilage causes cartilage destruction in tissue-specific transgenic rats. Osteoarthritis Cartilage. PMID 23296253
- Saito T et al. (2010) Transcriptional regulation of endochondral ossification by HIF-2alpha during skeletal growth and osteoarthritis development. Nat Med. PMID 20495570
- Markway BD et al. (2013) Hypoxia promotes redifferentiation and suppresses markers of hypertrophy and degeneration in both healthy and osteoarthritic chondrocytes. Arthritis Res Ther. PMID 23965235
- Chen LF et al. (2003) Regulation of distinct biological activities of the NF-kappaB transcription factor complex by acetylation. J Mol Med (Berl). PMID 12920522